TAF1A (Homo sapiens): relations recorded in Comparative Toxicogenomics Database
Pathway Commons computed the links between genes from records about chemicals. Many just mean that two genes share a chemical or a treatment in the cited papers.

TAF1A has its state changed by AQP7 [PMID 11972053, 32406909]; AQP9 [PMID 11972053, 19341753, 32406909]; AS3MT [PMID 28537708, 32406909]; CTSL [PMID 23968587, 32406909]; GSTO1 [PMID 16930657, 32406909]; PNP [PMID 12928150, 19248796, 32406909]; SLCO1B1 [PMID 16479312, 32406909].
TAF1A is affected by 17beta-estradiol [PMID 22574217]; 2,3,7,8-tetrachlorodibenzodioxine [PMID 20106945, 21632981]; 2-methylcholine [PMID 21179406]; 2-palmitoylglycerol [PMID 37199045]; CGP 52608 [PMID 28238834]; Cuprizon [PMID 34122009]; FR900359 [PMID 37730182]; N(alpha)-methyl-L-tryptophan [PMID 31054353]; aflatoxin B1 [PMID 19770486, 20106945, 22100608, 27153756]; all-trans-retinoic acid [PMID 21934132]; arsenite(3-) [PMID 32406909]; benzo[a]pyrene [PMID 17879257, 20106945, 22316170]; benzo[a]pyrene diol epoxide I [PMID 20018196, 20382639]; cannabidiol [PMID 34122009]; cisplatin [PMID 27392435]; copper(II) sulfate [PMID 19549813]; cyclosporin A [PMID 20106945, 25562108, 27989131]; erastin [PMID 35234341]; formaldehyde [PMID 23649840]; gold molecular entity [PMID 34973136]; methylarsonous acid [PMID 23487506]; nickel atom [PMID 25583101]; quercetin [PMID 21632981]; theophylline [PMID 18951874]; trichloroethene [PMID 22771849].
TAF1A is affected by urethane [PMID 28818685]; valproic acid [PMID 23179753, 25979313, 27188386, 28001369, 29154799].
TAF1A is in a complex with G3BP1; RORA.